Organism: Yersinia pestis bv. Antiqua (strain Antiqua)

Sub-pathway: UDP-4-deoxy-4-formamido-beta-L-arabinose from UDP-alpha-D-glucuronate
Step 1 of 3: Bifunctional polymyxin resistance protein ArnA, gene arnA (YPA_1764), UniProt Q1C742, EC 2.1.2.13, 1.1.1.305
  UDP-alpha-D-glucuronate + NAD(+) = UDP-beta-L-threo-pentopyranos-4-ulose + CO2 + NADH [RHEA:24702]
  UDP-4-amino-4-deoxy-beta-L-arabinose + (6R)-10-formyltetrahydrofolate = UDP-4-deoxy-4-formamido-beta-L-arabinose + (6S)-5,6,7,8-tetrahydrofolate + H(+) [RHEA:24706]
  Evidence for the pathway: by sequence model
Step 2 of 3: UDP-4-amino-4-deoxy-L-arabinose--oxoglutarate aminotransferase, gene arnB (YPA_1766), UniProt Q1C740, EC 2.6.1.87
  UDP-4-amino-4-deoxy-beta-L-arabinose + 2-oxoglutarate = UDP-beta-L-threo-pentopyranos-4-ulose + L-glutamate [RHEA:24710]
  Cofactors: pyridoxal 5'-phosphate
  Evidence for the pathway: by sequence model
Step 3 of 3: Bifunctional polymyxin resistance protein ArnA, gene arnA (YPA_1764), UniProt Q1C742, EC 2.1.2.13, 1.1.1.305
  UDP-alpha-D-glucuronate + NAD(+) = UDP-beta-L-threo-pentopyranos-4-ulose + CO2 + NADH [RHEA:24702]
  UDP-4-amino-4-deoxy-beta-L-arabinose + (6R)-10-formyltetrahydrofolate = UDP-4-deoxy-4-formamido-beta-L-arabinose + (6S)-5,6,7,8-tetrahydrofolate + H(+) [RHEA:24706]
  Evidence for the pathway: by sequence model

Pathway: UDP-4-deoxy-4-formamido-beta-L-arabinose biosynthesis (nucleotide-sugar biosynthesis) in Yersinia pestis bv. Antiqua (strain Antiqua).
